Reaction catalysed:
- sn-glycerol 3-phosphate + NAD(+) = dihydroxyacetone phosphate + NADH + H(+)
- sn-glycerol 3-phosphate + NADP(+) = dihydroxyacetone phosphate + NADPH + H(+)
Rhea reactions: sn-glycerol 3-phosphate + NAD(+) = dihydroxyacetone phosphate + NADH + H(+) (RHEA:11092); sn-glycerol 3-phosphate + NADP(+) = dihydroxyacetone phosphate + NADPH + H(+) (RHEA:11096)
Pathways recorded on its proteins:
- Membrane lipid metabolism; glycerophospholipid metabolism (592)

Swiss-Prot proteins (593 in 585 organisms):
- Acaryochloris marina (strain MBIC 11017): gpsA (B0C2F0)
- Acholeplasma laidlawii (strain PG-8A): gpsA (A9NGK6)
- Acidiphilium cryptum (strain JF-5): gpsA (A5FYL0)
- Acidithiobacillus ferrooxidans (strain ATCC 23270 / DSM 14882 / CIP 104768 / NCIMB 8455) (Ferrobacillus ferrooxidans (strain ATCC 23270)): gpsA (B7J4Y4)
- Acidithiobacillus ferrooxidans (strain ATCC 53993 / BNL-5-31) (Leptospirillum ferrooxidans (ATCC 53993)): gpsA (B5EKH1)
- Acidobacterium capsulatum (strain ATCC 51196 / DSM 11244 / BCRC 80197 / JCM 7670 / NBRC 15755 / NCIMB 13165 / 161): gpsA (C1F6U2)
- Acidovorax ebreus (strain TPSY) (Diaphorobacter sp. (strain TPSY)): gpsA (B9MEY8)
- Acidovorax sp. (strain JS42): gpsA (A1WBI9)
- Acinetobacter baumannii (strain AB0057): gpsA (B7I2M0)
- Acinetobacter baumannii (strain AB307-0294): gpsA (B7GZW3)
- Acinetobacter baumannii (strain ACICU): gpsA (B2HUU0)
- Acinetobacter baumannii (strain ATCC 17978 / DSM 105126 / CIP 53.77 / LMG 1025 / NCDC KC755 / 5377): gpsA (A3M6Y6)
- Acinetobacter baumannii (strain AYE): gpsA (B0V862)
- Acinetobacter baumannii (strain SDF): gpsA (B0VKB4)
- Acinetobacter baylyi (strain ATCC 33305 / BD413 / ADP1): gpsA (Q3V7H1)
- Actinobacillus pleuropneumoniae serotype 3 (strain JL03): gpsA (B0BRA3)
- Actinobacillus pleuropneumoniae serotype 5b (strain L20): gpsA (A3N2F8)
- Actinobacillus pleuropneumoniae serotype 7 (strain AP76): gpsA (B3GYJ1)
- Aeromonas hydrophila subsp. hydrophila (strain ATCC 7966 / DSM 30187 / BCRC 13018 / CCUG 14551 / JCM 1027 / KCTC 2358 / NCIMB 9240 / NCTC 8049): gpsA (A0KF08)
- Aeromonas salmonicida (strain A449): gpsA (A4ST20)
- Afipia carboxidovorans (strain ATCC 49405 / DSM 1227 / KCTC 32145 / OM5) (Oligotropha carboxidovorans): gpsA (B6JAF0)
- Agathobacter rectalis (strain ATCC 33656 / DSM 3377 / JCM 17463 / KCTC 5835 / VPI 0990) (Eubacterium rectale): gpsA (C4ZD61)
- Agrobacterium fabrum (strain C58 / ATCC 33970) (Agrobacterium tumefaciens (strain C58)): gpsA (Q8UC48)
- Albidiferax ferrireducens (strain ATCC BAA-621 / DSM 15236 / T118) (Rhodoferax ferrireducens): gpsA (Q21YV6)
- Alcanivorax borkumensis (strain ATCC 700651 / DSM 11573 / NCIMB 13689 / SK2): gpsA (Q0VPG2)
- Aliivibrio fischeri (strain ATCC 700601 / ES114) (Vibrio fischeri): gpsA (Q5E2A3)
- Alkalilimnicola ehrlichii (strain ATCC BAA-1101 / DSM 17681 / MLHE-1): gpsA (Q0A5H5)
- Anaeromyxobacter dehalogenans (strain 2CP-C): gpsA (Q2IMY8)
- Anaeromyxobacter dehalogenans (strain ATCC BAA-258 / DSM 21875 / 2CP-1): gpsA (B8JAX1)
- Anaeromyxobacter sp. (strain K): gpsA (B4UB18)
- Anaplasma marginale (strain St. Maries): gpsA (Q5PA02)
- Anaplasma phagocytophilum (strain HZ): gpsA (Q2GLD0)
- Aquifex aeolicus (strain VF5): gpsA (O67555)
- Aromatoleum aromaticum (strain DSM 19018 / LMG 30748 / EbN1) (Azoarcus sp. (strain EbN1)): gpsA (Q5P7M9)
- Aster yellows witches'-broom phytoplasma (strain AYWB): gpsA (Q2NIZ6)
- Azorhizobium caulinodans (strain ATCC 43989 / DSM 5975 / JCM 20966 / LMG 6465 / NBRC 14845 / NCIMB 13405 / ORS 571): gpsA (A8IJ80)
- Azotobacter vinelandii (strain DJ / ATCC BAA-1303): gpsA (C1DLY5)
- Bacillus anthracis: gpsA (Q81SW8)
- Bacillus anthracis (strain A0248): gpsA (C3P592)
- Bacillus anthracis (strain CDC 684 / NRRL 3495): gpsA (C3L9F3)
- Bacillus cereus (strain 03BB102): gpsA (C1EN02)
- Bacillus cereus (strain AH187): gpsA (B7HL15)
- Bacillus cereus (strain AH820): gpsA (B7JGZ0)
- Bacillus cereus (strain ATCC 10987 / NRS 248): gpsA (P61737)
- Bacillus cereus (strain ATCC 14579 / DSM 31 / CCUG 7414 / JCM 2152 / NBRC 15305 / NCIMB 9373 / NCTC 2599 / NRRL B-3711): gpsA (Q81FR4)
- Bacillus cereus (strain B4264): gpsA (B7HHQ8)
- Bacillus cereus (strain G9842): gpsA (B7IP83)
- Bacillus cereus (strain Q1): gpsA (B9IVM7)
- Bacillus cereus (strain ZK / E33L): gpsA (Q63DM7)
- Bacillus cytotoxicus (strain DSM 22905 / CIP 110041 / 391-98 / NVH 391-98): gpsA (A7GN42)
- Bacillus licheniformis (strain ATCC 14580 / DSM 13 / JCM 2505 / CCUG 7422 / NBRC 12200 / NCIMB 9375 / NCTC 10341 / NRRL NRS-1264 / Gibson 46): gpsA (Q65I16)
- Bacillus mycoides (strain KBAB4) (Bacillus weihenstephanensis): gpsA (A9VMB4)
- Bacillus pumilus (strain SAFR-032): gpsA (A8FEL7)
- Bacillus subtilis (strain 168): gpsA (P46919)
- Bacillus thuringiensis (strain Al Hakam): gpsA (A0RBW0)
- Bacillus thuringiensis subsp. konkukian (strain 97-27): gpsA (Q6HL50)
- Bacillus velezensis (strain DSM 23117 / BGSC 10A6 / LMG 26770 / FZB42) (Bacillus amyloliquefaciens subsp. plantarum): gpsA (A7Z635)
- Bartonella bacilliformis (strain ATCC 35685 / KC583 / Herrer 020/F12,63): gpsA (A1UTZ3)
- Bartonella henselae (strain ATCC 49882 / DSM 28221 / CCUG 30454 / Houston 1) (Rochalimaea henselae): gpsA (Q6G518)
- Bartonella quintana (strain Toulouse) (Rochalimaea quintana): gpsA (Q6G0U8)
- Bartonella tribocorum (strain DSM 28219 / CCUG 45778 / CIP 105476 / IBS 506): gpsA (A9IM16)
- Baumannia cicadellinicola subsp. Homalodisca coagulata: gpsA (Q1LTT0)
- Beijerinckia indica subsp. indica (strain ATCC 9039 / DSM 1715 / NCIMB 8712): gpsA (B2ID14)
- Bifidobacterium longum (strain DJO10A): gpsA (B3DTU0)
- Bifidobacterium longum (strain NCC 2705): gpsA (Q8G7C3)
- Bifidobacterium longum subsp. infantis (strain ATCC 15697 / DSM 20088 / JCM 1222 / NCTC 11817 / S12): gpsA (B7GU03)
- Blochmanniella floridana: gpsA (Q7VRK7)
- Blochmanniella pennsylvanica (strain BPEN): gpsA (Q491Y0)
- Bordetella avium (strain 197N): gpsA (Q2L0B2)
- Bordetella bronchiseptica (strain ATCC BAA-588 / NCTC 13252 / RB50) (Alcaligenes bronchisepticus): gpsA (Q7WQN6)
- Bordetella parapertussis (strain 12822 / ATCC BAA-587 / NCTC 13253): gpsA (Q7W1R0)
- Bordetella pertussis (strain Tohama I / ATCC BAA-589 / NCTC 13251): gpsA (Q7VS47)
- Brachyspira hyodysenteriae (strain ATCC 49526 / WA1): gpsA (C0QYQ8)
- Bradyrhizobium diazoefficiens (strain JCM 10833 / BCRC 13528 / IAM 13628 / NBRC 14792 / USDA 110): gpsA (Q89WW0)
- Bradyrhizobium sp. (strain BTAi1 / ATCC BAA-1182): gpsA (A5E8T9)
- Bradyrhizobium sp. (strain ORS 278): gpsA (A4YK34)
- Brucella abortus (strain 2308): gpsA (Q2YLR3)
- Brucella abortus (strain S19): gpsA (B2S844)
- Brucella abortus biovar 1 (strain 9-941): gpsA (Q57B06)
- Brucella canis (strain ATCC 23365 / NCTC 10854 / RM-666): gpsA (A9M8M4)
- Brucella melitensis biotype 1 (strain ATCC 23456 / CCUG 17765 / NCTC 10094 / 16M): gpsA (P64186)
- Brucella melitensis biotype 2 (strain ATCC 23457): gpsA (C0RFD3)
- Brucella ovis (strain ATCC 25840 / 63/290 / NCTC 10512): gpsA (A5VSL7)
- Brucella suis (strain ATCC 23445 / NCTC 10510): gpsA (B0CIE1)
- Brucella suis biovar 1 (strain 1330): gpsA (P64187)
- Burkholderia ambifaria (strain ATCC BAA-244 / DSM 16087 / CCUG 44356 / LMG 19182 / AMMD) (Burkholderia cepacia (strain AMMD)): gpsA (Q0BBK9)
- Burkholderia ambifaria (strain MC40-6): gpsA (B1YNA2)
- Burkholderia cenocepacia (strain ATCC BAA-245 / DSM 16553 / LMG 16656 / NCTC 13227 / J2315 / CF5610) (Burkholderia cepacia (strain J2315)): gpsA (B4EA68)
- Burkholderia cenocepacia (strain HI2424): gpsA (A0KAS6)
- Burkholderia lata (strain ATCC 17760 / DSM 23089 / LMG 22485 / NCIMB 9086 / R18194 / 383): gpsA (Q39CP0)
- Burkholderia mallei (strain ATCC 23344): gpsA (Q62F47)
- Burkholderia mallei (strain NCTC 10229): gpsA (A2S629)
- Burkholderia mallei (strain NCTC 10247): gpsA (A3MQ27)
- Burkholderia mallei (strain SAVP1): gpsA (A1UZX5)
- Burkholderia multivorans (strain ATCC 17616 / 249): gpsA (A9AEK1)
- Burkholderia orbicola (strain AU 1054): gpsA (Q1BTB5)
- Burkholderia orbicola (strain MC0-3): gpsA (B1JZ57)
- Burkholderia pseudomallei (strain 1106a): gpsA (A3NR13)
- Burkholderia pseudomallei (strain 1710b): gpsA (Q3JWH3)
- Burkholderia pseudomallei (strain K96243): gpsA (Q63XU3)
- Burkholderia thailandensis (strain ATCC 700388 / DSM 13276 / CCUG 48851 / CIP 106301 / E264): gpsA (Q2T1H1)
- Burkholderia vietnamiensis (strain G4 / LMG 22486) (Burkholderia cepacia (strain R1808)): gpsA (A4JI41)
- Caldanaerobacter subterraneus subsp. tengcongensis (strain DSM 15242 / JCM 11007 / NBRC 100824 / MB4) (Thermoanaerobacter tengcongensis): gpsA (Q8R9J3)
- Campylobacter jejuni (strain RM1221): gpsA (Q5HTR8)
- Campylobacter jejuni subsp. doylei (strain ATCC BAA-1458 / RM4099 / 269.97): gpsA (A7H2I1)
- Campylobacter jejuni subsp. jejuni serotype O:2 (strain ATCC 700819 / NCTC 11168): gpsA (Q9PN99)
- Campylobacter jejuni subsp. jejuni serotype O:23/36 (strain 81-176): gpsA (A1W0I0)
- Campylobacter jejuni subsp. jejuni serotype O:6 (strain 81116 / NCTC 11828): gpsA (A8FMQ2)
- Campylobacter lari (strain RM2100 / D67 / ATCC BAA-1060): gpsA (B9KD88)
- Carboxydothermus hydrogenoformans (strain ATCC BAA-161 / DSM 6008 / Z-2901): gpsA (Q3AAU8)
- Caulobacter sp. (strain K31): gpsA (B0T285)
- Caulobacter vibrioides (strain ATCC 19089 / CIP 103742 / CB 15) (Caulobacter crescentus): gpsA (P58141)
- Cellvibrio japonicus (strain Ueda107) (Pseudomonas fluorescens subsp. cellulosa): gpsA (B3PHG2)
- Cereibacter sphaeroides (strain ATCC 17023 / DSM 158 / JCM 6121 / CCUG 31486 / LMG 2827 / NBRC 12203 / NCIMB 8253 / ATH 2.4.1.) (Rhodobacter sphaeroides): gpsA (Q3J6D1)
- Chelativorans sp. (strain BNC1): gpsA (Q11DE9)
- Chlamydia abortus (strain DSM 27085 / S26/3) (Chlamydophila abortus): gpsA (Q5L4X5)
- Chlamydia caviae (strain ATCC VR-813 / DSM 19441 / 03DC25 / GPIC) (Chlamydophila caviae): gpsA (Q821M8)
- Chlamydia felis (strain Fe/C-56) (Chlamydophila felis): gpsA (Q256B4)
- Chlamydia muridarum (strain MoPn / Nigg): gpsA (Q9PLL2)
- Chlamydia pneumoniae (Chlamydophila pneumoniae): gpsA (Q9Z751)
- Chlamydia trachomatis serovar A (strain ATCC VR-571B / DSM 19440 / HAR-13): gpsA (Q3KKY0)
- Chlamydia trachomatis serovar D (strain ATCC VR-885 / DSM 19411 / UW-3/Cx): gpsA (O84719)
- Chlamydia trachomatis serovar L2 (strain ATCC VR-902B / DSM 19102 / 434/Bu): gpsA (B0B8U0)
- Chlamydia trachomatis serovar L2b (strain UCH-1/proctitis): gpsA (B0BAG9)
- Chlorobaculum tepidum (strain ATCC 49652 / DSM 12025 / NBRC 103806 / TLS) (Chlorobium tepidum): gpsA (Q8KG76)
- Chlorobium chlorochromatii (strain CaD3): gpsA (Q3AP01)
- Chlorobium limicola (strain DSM 245 / NBRC 103803 / 6330): gpsA (B3EI28)
- Chlorobium luteolum (strain DSM 273 / BCRC 81028 / 2530) (Pelodictyon luteolum): gpsA (Q3B182)
- Chlorobium phaeobacteroides (strain BS1): gpsA (B3EPU7)
- Chlorobium phaeobacteroides (strain DSM 266 / SMG 266 / 2430): gpsA (A1BJJ1)
- Chromobacterium violaceum (strain ATCC 12472 / DSM 30191 / JCM 1249 / CCUG 213 / NBRC 12614 / NCIMB 9131 / NCTC 9757 / MK): gpsA (Q7NYZ3)
- Chromohalobacter israelensis (strain ATCC BAA-138 / DSM 3043 / CIP 106854 / NCIMB 13768 / 1H11) (Chromohalobacter salexigens): gpsA (Q1QUM1)
- Citrifermentans bemidjiense (strain ATCC BAA-1014 / DSM 16622 / JCM 12645 / Bem) (Geobacter bemidjiensis): gpsA (B5E7Q3)
- Citrobacter koseri (strain ATCC BAA-895 / CDC 4225-83 / SGSC4696): gpsA (A8ARJ5)
- Clostridium acetobutylicum (strain ATCC 824 / DSM 792 / JCM 1419 / IAM 19013 / LMG 5710 / NBRC 13948 / NRRL B-527 / VKM B-1787 / 2291 / W): gpsA (Q97ID6)
- Clostridium beijerinckii (strain ATCC 51743 / NCIMB 8052) (Clostridium acetobutylicum): gpsA (A6LSI7)
- Clostridium botulinum (strain Alaska E43 / Type E3): gpsA (B2V3Z2)
- Clostridium botulinum (strain Eklund 17B / Type B): gpsA (B2THR0)
- Clostridium perfringens (strain 13 / Type A): gpsA (Q8XJK2)
- Clostridium perfringens (strain ATCC 13124 / DSM 756 / JCM 1290 / NCIMB 6125 / NCTC 8237 / Type A): gpsA (Q0TPK0)
- Clostridium perfringens (strain SM101 / Type A): gpsA (Q0SS67)
- Clostridium tetani (strain Massachusetts / E88): gpsA (Q895X7)
- Colwellia psychrerythraea (strain 34H / ATCC BAA-681) (Vibrio psychroerythus): gpsA (Q47VY6)
- Corynebacterium aurimucosum (strain ATCC 700975 / DSM 44827 / CIP 107346 / CN-1) (Corynebacterium nigricans): gpsA (C3PFZ8)
- Corynebacterium diphtheriae (strain ATCC 700971 / NCTC 13129 / Biotype gravis): gpsA (P61738)
- Corynebacterium efficiens (strain DSM 44549 / YS-314 / AJ 12310 / JCM 11189 / NBRC 100395): gpsA (Q8FPR0)
- Corynebacterium glutamicum (strain ATCC 13032 / DSM 20300 / JCM 1318 / BCRC 11384 / CCUG 27702 / LMG 3730 / NBRC 12168 / NCIMB 10025 / NRRL B-2784 / 534): gpsA (Q8NQV3)
- Corynebacterium glutamicum (strain R): gpsA (A4QDT3)
- Corynebacterium jeikeium (strain K411): gpsA (Q4JUX5)
- Corynebacterium kroppenstedtii (strain DSM 44385 / JCM 11950 / CIP 105744 / CCUG 35717): gpsA (C4LJE8)
- Corynebacterium urealyticum (strain ATCC 43042 / DSM 7109): gpsA (B1VG48)
- Coxiella burnetii (strain CbuG_Q212) (Coxiella burnetii (strain Q212)): gpsA (B6IYY5)
- Coxiella burnetii (strain CbuK_Q154) (Coxiella burnetii (strain Q154)): gpsA (B6J4L3)
- Coxiella burnetii (strain Dugway 5J108-111): gpsA (A9KF85)
- Coxiella burnetii (strain RSA 331 / Henzerling II): gpsA (A9N956)
- Coxiella burnetii (strain RSA 493 / Nine Mile phase I): gpsA (Q83BJ0)
- Cronobacter sakazakii (strain ATCC BAA-894) (Enterobacter sakazakii): gpsA (A7MQ75)
- Cupriavidus metallidurans (strain ATCC 43123 / DSM 2839 / NBRC 102507 / CH34) (Ralstonia metallidurans): gpsA (Q1LRT5)
- Cupriavidus necator (strain ATCC 17699 / DSM 428 / KCTC 22496 / NCIMB 10442 / H16 / Stanier 337) (Ralstonia eutropha): gpsA (Q0KET4)
- Cupriavidus pinatubonensis (strain JMP 134 / LMG 1197) (Cupriavidus necator (strain JMP 134)): gpsA (Q476J3)
- Cupriavidus taiwanensis (strain DSM 17343 / BCRC 17206 / CCUG 44338 / CIP 107171 / LMG 19424 / R1) (Ralstonia taiwanensis (strain LMG 19424)): gpsA (B2AGQ1)
- Dechloromonas aromatica (strain RCB): gpsA (Q47IF9)
- Dehalococcoides mccartyi (strain ATCC BAA-2100 / JCM 16839 / KCTC 5957 / BAV1): gpsA (A5FPU2)
- Dehalococcoides mccartyi (strain ATCC BAA-2266 / KCTC 15142 / 195) (Dehalococcoides ethenogenes (strain 195)): gpsA (Q3Z6P3)
- Dehalococcoides mccartyi (strain CBDB1): gpsA (Q3ZYV3)
- Deinococcus geothermalis (strain DSM 11300 / CIP 105573 / AG-3a): gpsA (Q1IWP7)
- Deinococcus radiodurans (strain ATCC 13939 / DSM 20539 / JCM 16871 / CCUG 27074 / LMG 4051 / NBRC 15346 / NCIMB 9279 / VKM B-1422 / R1): gpsA (Q9RR76)
- Delftia acidovorans (strain DSM 14801 / SPH-1): gpsA (A9BUZ7)
- Desulfitobacterium hafniense (strain Y51): gpsA (Q24VA4)
- Desulforamulus reducens (strain ATCC BAA-1160 / DSM 100696 / MI-1) (Desulfotomaculum reducens): gpsA (A4J3P3)
- Desulfotalea psychrophila (strain LSv54 / DSM 12343): gpsA (Q6AQJ3)
- Desulfovibrio desulfuricans (strain ATCC 27774 / DSM 6949 / MB): gpsA (B8J2B6)
- Dictyoglomus thermophilum (strain ATCC 35947 / DSM 3960 / H-6-12): gpsA (B5YEC5)
- Ectopseudomonas mendocina (strain ymp) (Pseudomonas mendocina): gpsA (A4XV57)
- Edwardsiella ictaluri (strain 93-146): gpsA (C5BC33)
- Ehrlichia canis (strain Jake): gpsA (Q3YRF6)
- Ehrlichia chaffeensis (strain ATCC CRL-10679 / Arkansas): gpsA (Q2GHC3)
- Ehrlichia ruminantium (Cowdria ruminantium): gpsA (Q93FR9)
- Ehrlichia ruminantium (strain Gardel): gpsA (Q5FG15)
- Ehrlichia ruminantium (strain Welgevonden): gpsA (Q5HAM0)
- Ehrlichia sennetsu (strain ATCC VR-367 / Miyayama) (Neorickettsia sennetsu): gpsA (Q2GEH4)
- Enterobacter sp. (strain 638): gpsA (A4W537)
- Enterococcus faecalis (strain ATCC 700802 / V583): gpsA (Q834C1)
- Erwinia tasmaniensis (strain DSM 17950 / CFBP 7177 / CIP 109463 / NCPPB 4357 / Et1/99): gpsA (B2VL53)
- Erythrobacter litoralis (strain HTCC2594): gpsA (Q2N8R6)
- Escherichia coli (strain 55989 / EAEC): gpsA (B7L734)
- Escherichia coli (strain ATCC 8739 / DSM 1576 / NBRC 3972 / NCIMB 8545 / WDCM 00012 / Crooks): gpsA (B1IZI2)
- Escherichia coli (strain K12 / DH10B): gpsA (B1X942)
- Escherichia coli (strain K12 / MC4100 / BW2952): gpsA (C4ZXK0)
- Escherichia coli (strain K12): gpsA (P0A6S7)
- Escherichia coli (strain SE11): gpsA (B6I3I7)
- Escherichia coli (strain SMS-3-5 / SECEC): gpsA (B1LK47)
- Escherichia coli (strain UTI89 / UPEC): gpsA (Q1R4Y7)
- Escherichia coli O127:H6 (strain E2348/69 / EPEC): gpsA (B7ULG4)
- Escherichia coli O139:H28 (strain E24377A / ETEC): gpsA (A7ZTG2)
- Escherichia coli O157:H7: gpsA (P0A6S9)
- Escherichia coli O157:H7 (strain EC4115 / EHEC): gpsA (B5YWB0)
- Escherichia coli O17:K52:H18 (strain UMN026 / ExPEC): gpsA (B7NER5)
- Escherichia coli O1:K1 / APEC: gpsA (A1AHE5)
- Escherichia coli O45:K1 (strain S88 / ExPEC): gpsA (B7MFH2)
- Escherichia coli O6:H1 (strain CFT073 / ATCC 700928 / UPEC): gpsA (P0A6S8)
- Escherichia coli O6:K15:H31 (strain 536 / UPEC): gpsA (Q0TBJ8)
- Escherichia coli O7:K1 (strain IAI39 / ExPEC): gpsA (B7NPB7)
- Escherichia coli O8 (strain IAI1): gpsA (B7M495)
- Escherichia coli O81 (strain ED1a): gpsA (B7N254)
- Escherichia coli O9:H4 (strain HS): gpsA (A8A673)
- Escherichia fergusonii (strain ATCC 35469 / DSM 13698 / CCUG 18766 / IAM 14443 / JCM 21226 / LMG 7866 / NBRC 102419 / NCTC 12128 / CDC 0568-73): gpsA (B7LTL5)
- Exiguobacterium sp. (strain ATCC BAA-1283 / AT1b): gpsA (C4L6M4)
- Francisella philomiragia subsp. philomiragia (strain ATCC 25017 / CCUG 19701 / FSC 153 / O#319-036): gpsA (B0U030)
- Francisella tularensis subsp. holarctica (strain FTNF002-00 / FTA): gpsA (A7NA69)
- Francisella tularensis subsp. holarctica (strain LVS): gpsA (Q2A554)
- Francisella tularensis subsp. holarctica (strain OSU18): gpsA (Q0BNG9)
- Francisella tularensis subsp. mediasiatica (strain FSC147): gpsA (B2SF49)
- Francisella tularensis subsp. novicida (strain ATCC 15482 / CCUG 33449 / U112): gpsA (A0Q4Y5)
- Francisella tularensis subsp. tularensis (strain FSC 198): gpsA (Q14HX3)
- Francisella tularensis subsp. tularensis (strain SCHU S4 / Schu 4): gpsA (Q5NGH1)
- Francisella tularensis subsp. tularensis (strain WY96-3418): gpsA (A4IYT2)
- Frankia casuarinae (strain DSM 45818 / CECT 9043 / HFP020203 / CcI3): gpsA (Q2J6X6)
- Fusobacterium nucleatum subsp. nucleatum (strain ATCC 25586 / DSM 15643 / BCRC 10681 / CIP 101130 / JCM 8532 / KCTC 2640 / LMG 13131 / VPI 4355): gpsA (Q8RF18)
- Geobacillus kaustophilus (strain HTA426): gpsA (Q5KXT1)
- Geobacillus thermodenitrificans (strain NG80-2): gpsA (A4IQA1)
- Geobacter metallireducens (strain ATCC 53774 / DSM 7210 / GS-15): gpsA (Q39ZR6)
- Geobacter sp. (strain M21): gpsA (C6E7R1)
- Geobacter sulfurreducens (strain ATCC 51573 / DSM 12127 / PCA): gpsA (P61740)
- Glaesserella parasuis serovar 5 (strain SH0165) (Haemophilus parasuis): gpsA (B8F6W7)
- Gloeobacter violaceus (strain ATCC 29082 / PCC 7421): gpsA (Q7NF59)
- Gluconobacter oxydans (strain 621H) (Gluconobacter suboxydans): gpsA (Q5FPS8)
- Haemophilus ducreyi (strain 35000HP / ATCC 700724): gpsA (Q7VNA0)
- Haemophilus influenzae (strain 86-028NP): gpsA (Q4QMJ1)
- Haemophilus influenzae (strain ATCC 51907 / DSM 11121 / KW20 / Rd): gpsA (P43798)
- Haemophilus influenzae (strain PittEE): gpsA (A5UAS0)
- Hahella chejuensis (strain KCTC 2396): gpsA (Q2SIH7)
- Halalkalibacterium halodurans (strain ATCC BAA-125 / DSM 18197 / FERM 7344 / JCM 9153 / C-125) (Bacillus halodurans): gpsA (Q9KCD2)
- Halorhodospira halophila (strain DSM 244 / SL1) (Ectothiorhodospira halophila (strain DSM 244 / SL1)): gpsA (A1WWC7)
- Halothermothrix orenii (strain H 168 / OCM 544 / DSM 9562): gpsA (B8CWZ1)
- Helicobacter acinonychis (strain Sheeba): gpsA (Q17X25)
- Helicobacter hepaticus (strain ATCC 51449 / 3B1): gpsA (Q7VI15)
- Helicobacter pylori (strain ATCC 700392 / 26695) (Campylobacter pylori): gpsA (O25614)
- Helicobacter pylori (strain HPAG1): gpsA (Q1CSR0)
- Helicobacter pylori (strain J99 / ATCC 700824) (Campylobacter pylori J99): gpsA (Q9ZKP0)
- Helicobacter pylori (strain P12): gpsA (B6JMI1)
- Helicobacter pylori (strain Shi470): gpsA (B2UUA7)
- Herminiimonas arsenicoxydans: gpsA (A4G993)
- Hydrogenovibrio crunogenus (strain DSM 25203 / XCL-2) (Thiomicrospira crunogena): gpsA (Q31E81)
- Hyphomonas neptunium (strain ATCC 15444): gpsA (Q0C3I7)
- Idiomarina loihiensis (strain ATCC BAA-735 / DSM 15497 / L2-TR): gpsA (Q5QZB8)
- Jannaschia sp. (strain CCS1): gpsA (Q28JW6)
- Janthinobacterium sp. (strain Marseille) (Minibacterium massiliensis): gpsA (A6T310)
- Klebsiella pneumoniae subsp. pneumoniae (strain ATCC 700721 / MGH 78578): gpsA (A6TFK3)
- Klebsiella variicola (strain 342) (Klebsiella pneumoniae): gpsA (B5XTJ2)
- Koribacter versatilis (strain Ellin345): gpsA (Q1IPR2)
- Lacticaseibacillus casei (strain BL23) (Lactobacillus casei): gpsA (B3WCP6)
- Lacticaseibacillus paracasei (strain ATCC 334 / BCRC 17002 / CCUG 31169 / CIP 107868 / KCTC 3260 / NRRL B-441) (Lactobacillus paracasei): gpsA (Q03AM6)
- Lactiplantibacillus plantarum (strain ATCC BAA-793 / NCIMB 8826 / WCFS1) (Lactobacillus plantarum): gpsA (Q88YK1)
- Lactobacillus acidophilus (strain ATCC 700396 / NCK56 / N2 / NCFM): gpsA (Q5FL70)
- Lactobacillus delbrueckii subsp. bulgaricus (strain ATCC 11842 / DSM 20081 / BCRC 10696 / JCM 1002 / NBRC 13953 / NCIMB 11778 / NCTC 12712 / WDCM 00102 / Lb 14): gpsA1 (Q93FD0), gpsA2 (Q1G8H5)
- Lactobacillus helveticus (strain DPC 4571): gpsA (A8YUC9)
- Lactobacillus johnsonii (strain CNCM I-12250 / La1 / NCC 533): gpsA (P61741)
- Lactococcus lactis subsp. cremoris (strain MG1363): gpsA (A2RK98)
- Lactococcus lactis subsp. cremoris (strain SK11): gpsA (Q02YK1)
- Lactococcus lactis subsp. lactis (strain IL1403) (Streptococcus lactis): gpsA (Q9CFX6)
- Latilactobacillus sakei subsp. sakei (strain 23K) (Lactobacillus sakei subsp. sakei): gpsA (Q38YA9)
- Lawsonia intracellularis (strain PHE/MN1-00): gpsA (Q1MQ45)
- Legionella pneumophila (strain Corby): gpsA (A5IEA7)
- Legionella pneumophila (strain Lens): gpsA (Q5WUE0)
- Legionella pneumophila (strain Paris): gpsA (Q5X2Y0)
- Legionella pneumophila subsp. pneumophila (strain Philadelphia 1 / ATCC 33152 / DSM 7513): gpsA (Q5ZT56)
- Leifsonia xyli subsp. xyli (strain CTCB07): gpsA (Q6AFK3)
- Leptospira biflexa serovar Patoc (strain Patoc 1 / ATCC 23582 / Paris): gpsA (B0SKD9)
- Leptospira biflexa serovar Patoc (strain Patoc 1 / Ames): gpsA (B0SAV3)
- Leptospira borgpetersenii serovar Hardjo-bovis (strain JB197): gpsA (Q04VF9)
- Leptospira borgpetersenii serovar Hardjo-bovis (strain L550): gpsA (Q04Y15)
- Leptospira interrogans serogroup Icterohaemorrhagiae serovar Lai (strain 56601): gpsA (Q8EZB6)
- Leptospira interrogans serogroup Icterohaemorrhagiae serovar copenhageni (strain Fiocruz L1-130): gpsA (P61742)
- Leptothrix cholodnii (strain ATCC 51168 / LMG 8142 / SP-6) (Leptothrix discophora (strain SP-6)): gpsA (B1Y6P0)
- Leuconostoc citreum (strain KM20): gpsA (B1MZX5)
- Leuconostoc mesenteroides subsp. mesenteroides (strain ATCC 8293 / DSM 20343 / BCRC 11652 / CCM 1803 / JCM 6124 / NCDO 523 / NBRC 100496 / NCIMB 8023 / NCTC 12954 / NRRL B-1118 / 37Y): gpsA (Q03YL0)
- Levilactobacillus brevis (strain ATCC 367 / BCRC 12310 / CIP 105137 / JCM 1170 / LMG 11437 / NCIMB 947 / NCTC 947) (Lactobacillus brevis): gpsA (Q03SN4)
- Ligilactobacillus salivarius (strain UCC118) (Lactobacillus salivarius): gpsA (Q1WV00)
- Limosilactobacillus fermentum (strain NBRC 3956 / LMG 18251) (Lactobacillus fermentum): gpsA (B2GAJ3)
- Limosilactobacillus reuteri (strain DSM 20016) (Lactobacillus reuteri): gpsA (A5VIG6)

This is EC 1.1.1.94, glycerol-3-phosphate dehydrogenase [NAD(P)(+)].
Other names: glycerol 3-phosphate dehydrogenase (NAD(P)); glycerol 3-phosphate dehydrogenase (NADP); glycerol phosphate dehydrogenase (nicotinamide adenine dinucleotide (phosphate)); L-glycerol-3-phosphate:NAD(P) oxidoreductase
Class: Oxidoreductases (EC 1.-.-.-) > Acting on the CH-OH group of donors (EC 1.1.-.-) > With NAD(+) or NADP(+) as acceptor (EC 1.1.1.-)
Comments:
- The enzyme from Escherichia coli shows specificity for the B side of NADPH. (part 1 of 2)
